Caption: Both daf-2/insulin receptor and daf-18/PTEN-mTOR impact animals’ lifespan. However, daf-2/insulin receptor inhibits age-dependent axon regeneration via a daf-16/FOXO-DLK pathway, and daf-18/PTEN-mTOR regulates axon regeneration in both young and aging animals. The interactions of these pathways in coordinating neuronal responses to axonal insults remain unknown.
Paper: Independent control of aging and axon regeneration. Stephane Belin, et al. Cell Metab. 2014 Mar 4;19(3):354-356. PMC4049281, F1
Pathway figure: Independent control of aging and axon regeneration
